DUSP14
Type: protein
Organism: Homo sapiens
Identifier: O95147
Protein name: Dual specificity protein phosphatase 14

Curated causal relations that act on it:
- TANK (TRAF family member-associated NF-kappa-B activator) up-regulates the activity of DUSP14 by ubiquitination.
  Evidence (PMID 26521044; Homo sapiens, HEK-293 cell): TRAF2-mediated Lys63-linked ubiquitination of DUSP14/MKP6 is essential for its phosphatase activity. Mass spectrometry and mutational analyses identified that DUSP14 was Lys63-linked ubiquitinated at lysine 103 residue.Here we report that DUSP14 was Lys63-linked ubiquitinated at Lys103 residue by the E3 ligase TRAF2 during TCR signaling. Furthermore, ubiquitination of DUSP14 was essential for its phosphatase activity.